MNXR158451: Alpha-Methylacyl Coenzyme A Racemase

Reaction: (24R,25R)-3alpha,7alpha,24-trihydroxy-5beta-cholestan-26-oyl-CoA (MNXM1104176) + 4 H(+) (MNXM1) = 3,7,24Thca Coenzyme A (MNXM744538)
Mass and charge balanced.
Compounds:
- (24R,25R)-3alpha,7alpha,24-trihydroxy-5beta-cholestan-26-oyl-CoA (MNXM1104176; chebi:87702), C48H76N7O20P3S, charge -4, SMILES C[C@H](CC[C@@H](O)[C@@H](C)C(=O)SCCNC(=O)CCNC(=O)[C@H](O)C(C)(C)COP(=O)([O-])OP(=O)([O-])OC[C@H]1O[C@@H](N2C=NC3=C2N=CN=C3N)[C@H](O)[C@@H]1OP(=O)([O-])[O-])[C@H]1CC[C@H]2[C@@H]3[C@H](O)C[C@@H]4C[C@H](O)CC[C@]4(C)[C@H]3CC[C@]12C
- H(+) (MNXM1; mnx:PROTON), H, charge 1, SMILES [H+]
- 3,7,24Thca Coenzyme A (MNXM744538; biggM:M00743), C48H80N7O20P3S, charge 0, SMILES CC(C(=O)SCCNC(=O)CCNC(=O)[C@H](O)C(C)(C)COP(=O)(O)OP(=O)(O)OC[C@H]1O[C@@H](N2C=NC3=C2N=CN=C3N)[C@H](O)[C@@H]1OP(=O)(O)O)C(O)CC[C@@H](C)C1CCC2C3C(CC[C@@]21C)[C@@]1(C)CC[C@@H](O)CC1C[C@H]3O

The same reaction in each source database:
- BiGG HMR_1761 (Alpha-Methylacyl Coenzyme A Racemase): 3alpha,7alpha,24-Trihydroxy-5beta-cholestanoyl-CoA = 3,7,24Thca Coenzyme A
